Organism: Homo sapiens

Regulation collected from pathway and interaction resources:
- ATM (Serine-protein kinase ATM) acts on [this gene product] [SPIKE; PMID 17525332]
- Signalling regulators without a cited paper, each activates [this gene product]: AKT1, PRKCA [Wang]

Intercellular roles and location: intracellular

Target: TCEAL6
Identifier: Q6IPX3
Protein name: Transcription elongation factor A protein-like 6